Relations of Homo sapiens LINC02878 in Comparative Toxicogenomics Database, through Pathway Commons

LINC02878 is affected by 4,4'-sulfonyldiphenol [PMID 27685785]; Arsenic [PMID 25304211]; aristolochic acid A [PMID 33212167]; bisphenol A [PMID 27685785]; methylisothiazolinone [PMID 31629900]; rotenone [PMID 29955902].